The fourth module identified by iMCMC in the GBM data and locations of the detected genes in known pathways
Identification of mutated core cancer modules by integrating somatic mutation, copy number variation, and gene expression data. Junhua Zhang, et al. BMC Syst Biol. 2013;7(Suppl 2):S4-S4. PMC3851989, F3

The fourth module identified by iMCMC in the GBM data and locations of the detected genes in known pathways. (A) Mutual exclusivity between any pair of genes is greater than 0.80 in this module. Thick gray line denotes a value more than 0.90 and thin line represents a value between 0.80 and 0.90. (B) The detected genes EGFR and NF1 are in the RTK signaling pathway, where the interactions are as reported in []. The dense dashed line represents pair of genes with exclusivity more than 0.90 and correlation larger than 0.20. The loosely dashed line represents exclusivity more than 0.90 only, and the dot-and-dash curve represents correlation larger than 0.20 only.

Possible Homo sapiens genes, matched automatically to the figure's text: CHAT, SLC18A3, EGFR, NF1, MDM2
Possible Mus musculus genes, matched automatically to the figure's text: Chat, Slc18a3, Egfr, Nf1, Mdm2, ras
